Curated chemical-gene interactions, Comparative Toxicogenomics Database (part 5 of 20)
Organism: Mus musculus

- [Air Pollutants results in increased abundance of [Ozone co-treated with the compound]] which results in increased expression of CLBA1 mRNA (PMID 34911549)
- [Air Pollutants results in increased abundance of [Ozone co-treated with the compound]] which results in increased expression of CLCA3A1 mRNA (PMID 34911549)
- [Air Pollutants results in increased abundance of [Ozone co-treated with the compound]] which results in decreased expression of CLCF1 mRNA (PMID 34911549)
- [Air Pollutants results in increased abundance of [Ozone co-treated with the compound]] which results in increased expression of CLCN5 mRNA (PMID 34911549)
- [Air Pollutants results in increased abundance of [Ozone co-treated with the compound]] which results in decreased expression of CLCN6 mRNA (PMID 34911549)
- [Air Pollutants results in increased abundance of [Ozone co-treated with the compound]] which results in decreased expression of CLDN1 mRNA (PMID 34911549)
- [Air Pollutants results in increased abundance of [Ozone co-treated with the compound]] which results in increased expression of CLDN11 mRNA (PMID 34911549)
- [Air Pollutants results in increased abundance of [Ozone co-treated with the compound]] which results in increased expression of CLDN2 mRNA (PMID 34911549)
- [Air Pollutants results in increased abundance of [Ozone co-treated with the compound]] which results in increased expression of CLDN4 mRNA (PMID 34911549)
- [Air Pollutants results in increased abundance of the compound] which results in decreased expression of CLDN4 mRNA (PMID 34911549)
- [Air Pollutants results in increased abundance of [Ozone co-treated with the compound]] which results in decreased expression of CLDN5 mRNA (PMID 34911549)
- [Air Pollutants results in increased abundance of [Ozone co-treated with the compound]] which results in increased expression of CLDN7 mRNA (PMID 34911549)
- [Air Pollutants results in increased abundance of [Ozone co-treated with the compound]] which results in decreased expression of CLEC14A mRNA (PMID 34911549)
- [Air Pollutants results in increased abundance of [Ozone co-treated with the compound]] which results in decreased expression of CLEC1A mRNA (PMID 34911549)
- [Air Pollutants results in increased abundance of [Ozone co-treated with the compound]] which results in decreased expression of CLEC2D mRNA (PMID 34911549)
- [Air Pollutants results in increased abundance of [Ozone co-treated with the compound]] which results in decreased expression of CLEC3B mRNA (PMID 34911549)
- [Air Pollutants results in increased abundance of [Ozone co-treated with the compound]] which results in decreased expression of CLEC4A1 mRNA (PMID 34911549)
- [Air Pollutants results in increased abundance of [Ozone co-treated with the compound]] which results in decreased expression of CLEC4A3 mRNA (PMID 34911549)
- [Air Pollutants results in increased abundance of the compound] which results in increased expression of CLEC4D mRNA (PMID 34911549)
- [Air Pollutants results in increased abundance of the compound] which results in increased expression of CLEC4E mRNA (PMID 34911549)
- [Air Pollutants results in increased abundance of [Ozone co-treated with the compound]] which results in increased expression of CLEC4N mRNA (PMID 34911549)
- [Air Pollutants results in increased abundance of the compound] which results in increased expression of CLEC4N mRNA (PMID 34911549)
- [Air Pollutants results in increased abundance of [Ozone co-treated with the compound]] which results in increased expression of CLEC5A mRNA (PMID 34911549)
- [Air Pollutants results in increased abundance of the compound] which results in increased expression of CLEC5A mRNA (PMID 34911549)
- [Air Pollutants results in increased abundance of [Ozone co-treated with the compound]] which results in increased expression of CLEC7A mRNA (PMID 34911549)
- [Air Pollutants results in increased abundance of the compound] which results in increased expression of CLEC7A mRNA (PMID 34911549)
- [Air Pollutants results in increased abundance of [Ozone co-treated with the compound]] which results in decreased expression of CLIC4 mRNA (PMID 34911549)
- [Air Pollutants results in increased abundance of [Ozone co-treated with the compound]] which results in increased expression of CLIP4 mRNA (PMID 34911549)
- [Air Pollutants results in increased abundance of [Ozone co-treated with the compound]] which results in decreased expression of CLK1 mRNA (PMID 34911549)
- [Air Pollutants results in increased abundance of [Ozone co-treated with the compound]] which results in decreased expression of CLK2 mRNA (PMID 34911549)
- [Air Pollutants results in increased abundance of [Ozone co-treated with the compound]] which results in decreased expression of CLK4 mRNA (PMID 34911549)
- [Air Pollutants results in increased abundance of [Ozone co-treated with the compound]] which results in increased expression of CLPB mRNA (PMID 34911549)
- [Air Pollutants results in increased abundance of [Ozone co-treated with the compound]] which results in increased expression of CLSPN mRNA (PMID 34911549)
- [Air Pollutants results in increased abundance of [Ozone co-treated with the compound]] which results in decreased expression of CLSTN1 mRNA (PMID 34911549)
- [Air Pollutants results in increased abundance of [Ozone co-treated with the compound]] which results in decreased expression of CLSTN2 mRNA (PMID 34911549)
- [Air Pollutants results in increased abundance of [Ozone co-treated with the compound]] which results in increased expression of CLU mRNA (PMID 34911549)
- [Air Pollutants results in increased abundance of [Ozone co-treated with the compound]] which results in increased expression of CLXN mRNA (PMID 34911549)
- [Air Pollutants results in increased abundance of [Ozone co-treated with the compound]] which results in decreased expression of CMAH mRNA (PMID 34911549)
- [Air Pollutants results in increased abundance of [Ozone co-treated with the compound]] which results in increased expression of CMBL mRNA (PMID 34911549)
- [Air Pollutants results in increased abundance of [Ozone co-treated with the compound]] which results in increased expression of CMC2 mRNA (PMID 34911549)
- [Air Pollutants results in increased abundance of [Ozone co-treated with the compound]] which results in decreased expression of CMKLR1 mRNA (PMID 34911549)
- [Air Pollutants results in increased abundance of [Ozone co-treated with the compound]] which results in increased expression of CMPK1 mRNA (PMID 34911549)
- [Air Pollutants results in increased abundance of [Ozone co-treated with the compound]] which results in decreased expression of CMPK2 mRNA (PMID 34911549)
- [Air Pollutants results in increased abundance of [Ozone co-treated with the compound]] which results in increased expression of CNGA2 mRNA (PMID 34911549)
- [Air Pollutants results in increased abundance of [Ozone co-treated with the compound]] which results in decreased expression of CNR2 mRNA (PMID 34911549)
- [Air Pollutants results in increased abundance of [Ozone co-treated with the compound]] which results in increased expression of CNTD1 mRNA (PMID 34911549)
- [Air Pollutants results in increased abundance of [Ozone co-treated with the compound]] which results in decreased expression of CNTFR mRNA (PMID 34911549)
- [Air Pollutants results in increased abundance of [Ozone co-treated with the compound]] which results in increased expression of CNTROB mRNA (PMID 34911549)
- [Air Pollutants results in increased abundance of [Ozone co-treated with the compound]] which results in increased expression of COA3 mRNA (PMID 34911549)
- [Air Pollutants results in increased abundance of [Ozone co-treated with the compound]] which results in increased expression of COL12A1 mRNA (PMID 34911549)
- [Air Pollutants results in increased abundance of [Ozone co-treated with the compound]] which results in decreased expression of COL14A1 mRNA (PMID 34911549)
- [Air Pollutants results in increased abundance of [Ozone co-treated with the compound]] which results in increased expression of COL1A1 mRNA (PMID 34911549)
- [Bleomycin co-treated with the compound] results in increased expression of COL1A1 protein (PMID 31302203)
- [Air Pollutants results in increased abundance of [Ozone co-treated with the compound]] which results in increased expression of COL1A2 mRNA (PMID 34911549)
- [Air Pollutants results in increased abundance of [Ozone co-treated with the compound]] which results in decreased expression of COL23A1 mRNA (PMID 34911549)
- [Air Pollutants results in increased abundance of [Ozone co-treated with the compound]] which affects the expression of COL3A1 mRNA (PMID 34911549)
- [Air Pollutants results in increased abundance of [Ozone co-treated with the compound]] which results in increased expression of COL5A1 mRNA (PMID 34911549)
- [Air Pollutants results in increased abundance of [Ozone co-treated with the compound]] which results in increased expression of COL5A2 mRNA (PMID 34911549)
- [Air Pollutants results in increased abundance of [Ozone co-treated with the compound]] which results in increased expression of COL5A3 mRNA (PMID 34911549)
- [Air Pollutants results in increased abundance of [Ozone co-treated with the compound]] which results in decreased expression of COL8A2 mRNA (PMID 34911549)
- [Air Pollutants results in increased abundance of [Ozone co-treated with the compound]] which results in decreased expression of COLEC12 mRNA (PMID 34911549)
- [Air Pollutants results in increased abundance of [Ozone co-treated with the compound]] which results in decreased expression of COLGALT2 mRNA (PMID 34911549)
- [Air Pollutants results in increased abundance of [Ozone co-treated with the compound]] which results in decreased expression of COLQ mRNA (PMID 34911549)
- [Air Pollutants results in increased abundance of [Ozone co-treated with the compound]] which results in increased expression of COMMD1 mRNA (PMID 34911549)
- [Air Pollutants results in increased abundance of the compound] which results in decreased expression of COMMD4 mRNA (PMID 34911549)
- [Air Pollutants results in increased abundance of [Ozone co-treated with the compound]] which results in increased expression of COPRS mRNA (PMID 34911549)
- [Air Pollutants results in increased abundance of [Ozone co-treated with the compound]] which results in increased expression of COPS5 mRNA (PMID 34911549)
- [Air Pollutants results in increased abundance of [Ozone co-treated with the compound]] which results in increased expression of COQ3 mRNA (PMID 34911549)
- [Air Pollutants results in increased abundance of [Ozone co-treated with the compound]] which results in increased expression of COQ7 mRNA (PMID 34911549)
- [Air Pollutants results in increased abundance of [Ozone co-treated with the compound]] which results in decreased expression of CORO1A mRNA (PMID 34911549)
- [Air Pollutants results in increased abundance of [Ozone co-treated with the compound]] which results in increased expression of COTL1 mRNA (PMID 34911549)
- [Air Pollutants results in increased abundance of [Ozone co-treated with the compound]] which results in decreased expression of COX4I2 mRNA (PMID 34911549)
- [Air Pollutants results in increased abundance of [Ozone co-treated with the compound]] which results in increased expression of COX5A mRNA (PMID 34911549)
- [Air Pollutants results in increased abundance of [Ozone co-treated with the compound]] which results in increased expression of COX5B mRNA (PMID 34911549)
- [Air Pollutants results in increased abundance of [Ozone co-treated with the compound]] which results in increased expression of COX6B2 mRNA (PMID 34911549)
- [Air Pollutants results in increased abundance of [Ozone co-treated with the compound]] which results in decreased expression of COX8B mRNA (PMID 34911549)
- [Air Pollutants results in increased abundance of [Ozone co-treated with the compound]] which results in increased expression of CP mRNA (PMID 34911549)
- [Air Pollutants results in increased abundance of [Ozone co-treated with the compound]] which results in decreased expression of CPA3 mRNA (PMID 34911549)
- [Air Pollutants results in increased abundance of [Ozone co-treated with the compound]] which results in decreased expression of CPED1 mRNA (PMID 34911549)
- [Air Pollutants results in increased abundance of [Ozone co-treated with the compound]] which results in decreased expression of CPM mRNA (PMID 34911549)
- [Air Pollutants results in increased abundance of the compound] which results in increased expression of CPNE2 mRNA (PMID 34911549)
- [Air Pollutants results in increased abundance of [Ozone co-treated with the compound]] which results in increased expression of CPT2 mRNA (PMID 34911549)
- [Air Pollutants results in increased abundance of [Ozone co-treated with the compound]] which results in increased expression of CPXM1 mRNA (PMID 34911549)
- [Air Pollutants results in increased abundance of [Ozone co-treated with the compound]] which results in increased expression of CPXM2 mRNA (PMID 34911549)
- [Air Pollutants results in increased abundance of [Ozone co-treated with the compound]] which results in decreased expression of CR2 mRNA (PMID 34911549)
- [Air Pollutants results in increased abundance of [Ozone co-treated with the compound]] which results in increased expression of CRACDL mRNA (PMID 34911549)
- [Air Pollutants results in increased abundance of [Ozone co-treated with the compound]] which results in decreased expression of CRACR2B mRNA (PMID 34911549)
- [Air Pollutants results in increased abundance of [Ozone co-treated with the compound]] which results in increased expression of CRADD mRNA (PMID 34911549)
- [Air Pollutants results in increased abundance of [Ozone co-treated with the compound]] which results in increased expression of CRB3 mRNA (PMID 34911549)
- [Air Pollutants results in increased abundance of [Ozone co-treated with the compound]] which results in decreased expression of CREBL2 mRNA (PMID 34911549)
- [Air Pollutants results in increased abundance of [Ozone co-treated with the compound]] which results in decreased expression of CREBRF mRNA (PMID 34911549)
- [Air Pollutants results in increased abundance of [Ozone co-treated with the compound]] which results in increased expression of CREG2 mRNA (PMID 34911549)
- [Air Pollutants results in increased abundance of [Ozone co-treated with the compound]] which results in decreased expression of CREM mRNA (PMID 34911549)
- [Air Pollutants results in increased abundance of [Ozone co-treated with the compound]] which results in decreased expression of CRIM1 mRNA (PMID 34911549)
- [Air Pollutants results in increased abundance of [Ozone co-treated with the compound]] which results in decreased expression of CRISPLD2 mRNA (PMID 34911549)
- [Air Pollutants results in increased abundance of [Ozone co-treated with the compound]] which results in increased expression of CRLF1 mRNA (PMID 34911549)
- [Air Pollutants results in increased abundance of [Ozone co-treated with the compound]] which results in decreased expression of CRLF3 mRNA (PMID 34911549)
- [Air Pollutants results in increased abundance of [Ozone co-treated with the compound]] which results in increased expression of CROCC2 mRNA (PMID 34911549)
- [Air Pollutants results in increased abundance of [Ozone co-treated with the compound]] which results in increased expression of CRY1 mRNA (PMID 34911549)
- [Air Pollutants results in increased abundance of the compound] which results in increased expression of CRY1 mRNA (PMID 34911549)
- [Air Pollutants results in increased abundance of [Ozone co-treated with the compound]] which results in decreased expression of CRYM mRNA (PMID 34911549)
- [Air Pollutants results in increased abundance of [Ozone co-treated with the compound]] which results in increased expression of CRYZL2 mRNA (PMID 34911549)
- [Air Pollutants results in increased abundance of [Ozone co-treated with the compound]] which results in increased expression of CSE1L mRNA (PMID 34911549)
- [Air Pollutants results in increased abundance of [Ozone co-treated with the compound]] which results in decreased expression of CSF1R mRNA (PMID 34911549)
- [Air Pollutants results in increased abundance of [Ozone co-treated with the compound]] which results in increased expression of CSF2RA mRNA (PMID 34911549)
- [Air Pollutants results in increased abundance of [Ozone co-treated with the compound]] which results in increased expression of CSF2RB mRNA (PMID 34911549)
- [Air Pollutants results in increased abundance of the compound] which results in increased expression of CSF2RB mRNA (PMID 34911549)
- [Air Pollutants results in increased abundance of [Ozone co-treated with the compound]] which results in decreased expression of CSF3R mRNA (PMID 34911549)
- [Air Pollutants results in increased abundance of the compound] which results in increased expression of CSF3R mRNA (PMID 34911549)
- [Air Pollutants results in increased abundance of [Ozone co-treated with the compound]] which results in decreased expression of CSGALNACT1 mRNA (PMID 34911549)
- [Air Pollutants results in increased abundance of [Ozone co-treated with the compound]] which results in decreased expression of CSK mRNA (PMID 34911549)
- [the compound results in increased abundance of Particulate Matter] which results in increased expression of CSMD2 mRNA (PMID 37981204)
- [Air Pollutants results in increased abundance of [Ozone co-treated with the compound]] which results in increased expression of CSNK2A2 mRNA (PMID 34911549)
- [Air Pollutants results in increased abundance of [Ozone co-treated with the compound]] which results in decreased expression of CSPG4B mRNA (PMID 34911549)
- [Air Pollutants results in increased abundance of [Ozone co-treated with the compound]] which results in decreased expression of CSRNP1 mRNA (PMID 34911549)
- [Air Pollutants results in increased abundance of [Ozone co-treated with the compound]] which results in decreased expression of CSRP1 mRNA (PMID 34911549)
- [Air Pollutants results in increased abundance of [Ozone co-treated with the compound]] which results in decreased expression of CST7 mRNA (PMID 34911549)
- [Air Pollutants results in increased abundance of [Ozone co-treated with the compound]] which results in decreased expression of CST8 mRNA (PMID 34911549)
- [Air Pollutants results in increased abundance of [Ozone co-treated with the compound]] which results in increased expression of CSTB mRNA (PMID 34911549)
- [Air Pollutants results in increased abundance of [Ozone co-treated with the compound]] which results in decreased expression of CSTDC2 mRNA (PMID 34911549)
- [Air Pollutants results in increased abundance of the compound] which results in increased expression of CSTDC4 mRNA (PMID 34911549)
- [Air Pollutants results in increased abundance of [Ozone co-treated with the compound]] which results in decreased expression of CTLA2A mRNA (PMID 34911549)
- [Air Pollutants results in increased abundance of [Ozone co-treated with the compound]] which results in decreased expression of CTLA2B mRNA (PMID 34911549)
- [Air Pollutants results in increased abundance of [Ozone co-treated with the compound]] which results in increased expression of CTPS1 mRNA (PMID 34911549)
- [Air Pollutants results in increased abundance of [Ozone co-treated with the compound]] which results in increased expression of CTSD mRNA (PMID 34911549)
- [Air Pollutants results in increased abundance of the compound] which results in increased expression of CTSD mRNA (PMID 34911549)
- [Air Pollutants results in increased abundance of [Ozone co-treated with the compound]] which results in increased expression of CTSE mRNA (PMID 34911549)
- [Air Pollutants results in increased abundance of the compound] which results in increased expression of CTSE mRNA (PMID 34911549)
- [Air Pollutants results in increased abundance of [Ozone co-treated with the compound]] which results in decreased expression of CTSF mRNA (PMID 34911549)
- [Air Pollutants results in increased abundance of [Ozone co-treated with the compound]] which results in increased expression of CTSH mRNA (PMID 34911549)
- [Air Pollutants results in increased abundance of [Ozone co-treated with the compound]] which results in increased expression of CTSK mRNA (PMID 34911549)
- [Air Pollutants results in increased abundance of the compound] which results in increased expression of CTSK mRNA (PMID 34911549)
- [Air Pollutants results in increased abundance of [Ozone co-treated with the compound]] which affects the expression of CTSS mRNA (PMID 34911549)
- [Air Pollutants results in increased abundance of [Ozone co-treated with the compound]] which results in increased expression of CTSZ mRNA (PMID 34911549)
- [Air Pollutants results in increased abundance of [Ozone co-treated with the compound]] which results in decreased expression of CTTNBP2 mRNA (PMID 34911549)
- [Air Pollutants results in increased abundance of the compound] which results in increased expression of CUL4B mRNA (PMID 34911549)
- [Air Pollutants results in increased abundance of [Ozone co-treated with the compound]] which results in increased expression of CUTAL mRNA (PMID 34911549)
- [Air Pollutants results in increased abundance of [Ozone co-treated with the compound]] which results in decreased expression of CX3CR1 mRNA (PMID 34911549)
- [Air Pollutants results in increased abundance of [Ozone co-treated with the compound]] which results in increased expression of CXADR mRNA (PMID 34911549)
- [Air Pollutants results in increased abundance of [Ozone co-treated with the compound]] which results in increased expression of CXCL1 mRNA (PMID 34911549)
- [the compound co-treated with Ozone] results in increased expression of CXCL1 mRNA (PMID 36303316)
- [Air Pollutants results in increased abundance of [Ozone co-treated with the compound]] which results in increased expression of CXCL10 mRNA (PMID 34911549)
- [Air Pollutants results in increased abundance of [Ozone co-treated with the compound]] which results in decreased expression of CXCL14 mRNA (PMID 34911549)
- [Air Pollutants results in increased abundance of [Ozone co-treated with the compound]] which results in increased expression of CXCL5 mRNA (PMID 34911549)
- [Air Pollutants results in increased abundance of [Ozone co-treated with the compound]] which results in increased expression of CXCR1 mRNA (PMID 34911549)
- [Air Pollutants results in increased abundance of the compound] which results in increased expression of CXCR1 mRNA (PMID 34911549)
- [Air Pollutants results in increased abundance of the compound] which results in increased expression of CXCR2 mRNA (PMID 34911549)
- [Air Pollutants results in increased abundance of [Ozone co-treated with the compound]] which results in decreased expression of CXCR4 mRNA (PMID 34911549)
- [Air Pollutants results in increased abundance of [Ozone co-treated with the compound]] which results in decreased expression of CXCR5 mRNA (PMID 34911549)
- [Air Pollutants results in increased abundance of [Ozone co-treated with the compound]] which results in increased expression of CYB561D2 mRNA (PMID 34911549)
- [Air Pollutants results in increased abundance of [Ozone co-treated with the compound]] which results in decreased expression of CYBB mRNA (PMID 34911549)
- [Air Pollutants results in increased abundance of [Ozone co-treated with the compound]] which results in increased expression of CYBB mRNA (PMID 34911549)
- [Air Pollutants results in increased abundance of the compound] which results in increased expression of CYBB mRNA (PMID 34911549)
- [Air Pollutants results in increased abundance of [Ozone co-treated with the compound]] which results in decreased expression of CYBRD1 mRNA (PMID 34911549)
- [Air Pollutants results in increased abundance of [Ozone co-treated with the compound]] which results in decreased expression of CYP1A1 mRNA (PMID 34911549)
- [Air Pollutants results in increased abundance of [Ozone co-treated with the compound]] which results in decreased expression of CYP27A1 mRNA (PMID 34911549)
- [Air Pollutants results in increased abundance of [Ozone co-treated with the compound]] which results in decreased expression of CYP2AB1 mRNA (PMID 34911549)
- [Air Pollutants results in increased abundance of [Ozone co-treated with the compound]] which results in decreased expression of CYP2D22 mRNA (PMID 34911549)
- [Air Pollutants results in increased abundance of [Ozone co-treated with the compound]] which results in decreased expression of CYP2E1 mRNA (PMID 34911549)
- [Air Pollutants results in increased abundance of [Ozone co-treated with the compound]] which results in decreased expression of CYP2F2 mRNA (PMID 34911549)
- [Air Pollutants results in increased abundance of [Ozone co-treated with the compound]] which results in increased expression of CYP3A13 mRNA (PMID 34911549)
- [Air Pollutants results in increased abundance of [Ozone co-treated with the compound]] which results in decreased expression of CYP4B1 mRNA (PMID 34911549)
- [Air Pollutants results in increased abundance of [Ozone co-treated with the compound]] which results in increased expression of CYP4F16 mRNA (PMID 34911549)
- [Air Pollutants results in increased abundance of [Ozone co-treated with the compound]] which results in increased expression of CYP7B1 mRNA (PMID 34911549)
- [Air Pollutants results in increased abundance of [Ozone co-treated with the compound]] which results in decreased expression of CYRIA mRNA (PMID 34911549)
- [Air Pollutants results in increased abundance of [Ozone co-treated with the compound]] which results in increased expression of CYS1 mRNA (PMID 34911549)
- [Air Pollutants results in increased abundance of [Ozone co-treated with the compound]] which results in increased expression of CYSTM1 mRNA (PMID 34911549)
- [Air Pollutants results in increased abundance of [Ozone co-treated with the compound]] which results in decreased expression of CYTH3 mRNA (PMID 34911549)
- [Air Pollutants results in increased abundance of [Ozone co-treated with the compound]] which results in decreased expression of CYTL1 mRNA (PMID 34911549)
- [Air Pollutants results in increased abundance of [Ozone co-treated with the compound]] which results in decreased expression of CYYR1 mRNA (PMID 34911549)
- [Air Pollutants results in increased abundance of [Ozone co-treated with the compound]] which results in increased expression of DAB1 mRNA (PMID 34911549)
- [Air Pollutants results in increased abundance of [Ozone co-treated with the compound]] which results in decreased expression of DACH1 mRNA (PMID 34911549)
- [Air Pollutants results in increased abundance of the compound] which results in increased expression of DAG1 mRNA (PMID 34911549)
- [Air Pollutants results in increased abundance of [Ozone co-treated with the compound]] which results in increased expression of DARS2 mRNA (PMID 34911549)
- [Air Pollutants results in increased abundance of [Ozone co-treated with the compound]] which results in increased expression of DBF4 mRNA (PMID 34911549)
- [Air Pollutants results in increased abundance of [Ozone co-treated with the compound]] which results in increased expression of DBI mRNA (PMID 34911549)
- [Air Pollutants results in increased abundance of [Ozone co-treated with the compound]] which results in decreased expression of DBP mRNA (PMID 34911549)
- [Air Pollutants results in increased abundance of [Ozone co-treated with the compound]] which results in decreased expression of DCAF6 mRNA (PMID 34911549)
- [Air Pollutants results in increased abundance of [Ozone co-treated with the compound]] which results in increased expression of DCBLD2 mRNA (PMID 34911549)
- [Air Pollutants results in increased abundance of [Ozone co-treated with the compound]] which results in increased expression of DCDC2A mRNA (PMID 34911549)
- [Air Pollutants results in increased abundance of [Ozone co-treated with the compound]] which results in decreased expression of DCHS1 mRNA (PMID 34911549)
- [Air Pollutants results in increased abundance of [Ozone co-treated with the compound]] which results in increased expression of DCK mRNA (PMID 34911549)
- [Air Pollutants results in increased abundance of the compound] which results in increased expression of DCK mRNA (PMID 34911549)
- [Air Pollutants results in increased abundance of [Ozone co-treated with the compound]] which results in decreased expression of DCLK2 mRNA (PMID 34911549)
- [Air Pollutants results in increased abundance of [Ozone co-treated with the compound]] which results in decreased expression of DCP1B mRNA (PMID 34911549)
- [Air Pollutants results in increased abundance of [Ozone co-treated with the compound]] which results in increased expression of DCTD mRNA (PMID 34911549)
- [Air Pollutants results in increased abundance of [Ozone co-treated with the compound]] which results in increased expression of DCTN3 mRNA (PMID 34911549)
- [Air Pollutants results in increased abundance of [Ozone co-treated with the compound]] which results in increased expression of DCTPP1 mRNA (PMID 34911549)
- [Air Pollutants results in increased abundance of [Ozone co-treated with the compound]] which results in increased expression of DDIAS mRNA (PMID 34911549)
- [Air Pollutants results in increased abundance of [Ozone co-treated with the compound]] which results in decreased expression of DDIT3 mRNA (PMID 34911549)
- [Air Pollutants results in increased abundance of [Ozone co-treated with the compound]] which results in increased expression of DDX39A mRNA (PMID 34911549)

Compound: Soot (MeSH D053260)
